Relations between molecules in a Homo sapiens pathway from HumanCyc.
These relations were computed from reaction records, so a cited paper may support only one of the underlying steps.

- Each of acetoacetate, propionate affects ACSS2 [PMID 10843999].
- ALDH2 catalyses a step that precedes the step catalysed by ACSS1 [PMID 18196, 4065146, 4326157, 10631996, 11150295, 16788062 and 6 more]; ACSS2 [PMID 10631996, 10843999]; ACSS3 [PMID 18196, 4065146, 10631996, 16788062, 17762044, 20616185].
- ALDH3A2 catalyses a step that precedes the step catalysed by ACSS1, ACSS3; ACSS2 [PMID 10843999, 12616643, 12623130].
- CAT catalyses a step that precedes the step catalysed by ALDH2 [PMID 10631996, 10666617, 12872997]; ALDH3A2 [PMID 10666617, 12872997].
- acetaldehyde is consumed under control of ALDH2 [PMID 18196, 4065146, 8512495, 8850269, 9273829, 10631996 and 17 more]; ALDH3A2 [PMID 12616643].
- ethanol is consumed under control of CAT [PMID 8769411, 10666617, 12872997, 15795063, 15855331, 16091123 and 12 more].
- hydrogen peroxide is consumed under control of CAT [PMID 1657986, 1999334, 3755525, 8769411, 10656833, 10666617 and 6 more].
- Each of acetate, coenzyme A(4-) is consumed under control of ACSS1 [PMID 4326157, 11150295, 16788062, 17762044]; ACSS2 [PMID 10843999, 12623130]; ACSS3 [PMID 16788062, 17762044].
- acetaldehyde is used to produce acetate [PMID 18196, 4065146, 10631996, 12616643, 18983992, 18983993 and 3 more].
- ethanol is used to produce acetaldehyde [PMID 9982, 270680, 409715, 427099, 1755855, 1985938 and 20 more].
- hydrogen peroxide is used to produce acetaldehyde [PMID 8769411, 19382904, 19382905].
- acetate is used to produce adenosine 5'-monophosphate(2-) [PMID 16788062, 17762044]; acetyl-CoA(4-) [PMID 4326157, 10843999, 11150295, 12623130, 16788062, 17762044].
- coenzyme A(4-) is used to produce adenosine 5'-monophosphate(2-) [PMID 3705620, 5862532, 7061490, 7061494, 10198260, 10434065 and 28 more]; acetyl-CoA(4-) [PMID 238571, 676035, 1121274, 1127438, 1358203, 1371749 and 117 more].
- ACSS1 controls production of adenosine 5'-monophosphate(2-) [PMID 16788062, 17762044]; acetyl-CoA(4-) [PMID 4326157, 11150295, 16788062, 17762044].
- ACSS2 controls production of adenosine 5'-monophosphate(2-) [PMID 10843999]; acetyl-CoA(4-) [PMID 10843999, 12623130].
- ACSS3 controls production of acetyl-CoA(4-), adenosine 5'-monophosphate(2-) [PMID 16788062, 17762044].
- ALDH2 controls production of acetate [PMID 18196, 4065146, 10631996, 18983992, 18983993, 19382904 and 2 more].
- ALDH3A2 controls production of acetate [PMID 12616643].
- CAT controls production of acetaldehyde [PMID 8769411, 10666617, 12872997, 19382904, 19382905].
- ethanol reacts with hydrogen peroxide [PMID 8769411, 19382904, 19382905].
- acetate reacts with coenzyme A(4-) [PMID 4326157, 10843999, 11150295, 12623130, 16788062, 17762044].

Genes (6): ACSS1, ACSS2, ACSS3, ALDH2, ALDH3A2, CAT
Small molecules (9): acetaldehyde; acetate; acetoacetate; acetyl-CoA(4-); adenosine 5'-monophosphate(2-); coenzyme A(4-); ethanol; hydrogen peroxide; propionate

Pathway: ethanol degradation IV